A, Cellular arginine metabolism and putative role of arginase in the development of renal fibrosis
Label-free Quantitative Urinary Proteomics Identifies the Arginase Pathway as a New Player in Congenital Obstructive Nephropathy. Chrystelle Lacroix, et al. Mol Cell Proteomics. 2014 Dec;13(12):3421-3434. PMC4256494, Fig. 3

A, Cellular arginine metabolism and putative role of arginase in the development of renal fibrosis. ARG1 is a cytosolic enzyme known to be expressed in the kidney (, ). It was originally identified in liver hepatocytes, where it catalyzes the hydrolysis of l-arginine to l-ornithine and urea in the final step of the urea cycle that allows ammonia detoxification (). Free arginine is derived from diet, protein turnover, or endogenous synthesis. Neo-synthesis from citrulline occurs via successive actions of Arginine succinate synthase (ASS) and Arginine succinate lyase (ASL). Cellular uptake of l-arginine is mediated by the Cationic amino acid Transporters CATs. Intracellular l-arginine can further be metabolized via two main distinct pathways: l-arginine is catabolyzed to l- citrulline and NO by NO synthases (NOS) (gray boxes) or alternatively to l-ornithine and urea by arginases (ARG) (light boxes). Evidence from literature shows that, in this context, arginase can be considered as a key regulator of pro- or antifibrotic pathways. First by substrate competition with nitric oxide (NO) synthases, arginases can regulate the production of NO known to have antifibrotic properties. Second, via ornithine production, arginase acts upstream from the mitochondrial ornithine aminotransferase (OAT) and can control proline formation essential for collagen synthesis in fibrosis. B, Proposed changes in the arginase pathway in obstructive nephropathy. The data suggest that obstructive nephropathy induces arginine transport and activation of the profibrotic arginase pathway via activation (red) of ARG2, increased expression of OAT, P5CR, and P5CS and decreased expression (green) of proDH, P5CD, and ODC leading to increased proline availability and collagen synthesis. Key to abbreviations: CAT, Cationic amino acid transporter; ASS, Arginine succinate synthase; ASL, Arginine succinate lyase; ARG, Arginases; NOS, Nitric oxide synthase; NOHA, N-Hydroxy-l-arginine; ODC, Ornithine decarboxylase; OAT, Ornithine aminotransferase; P5C, Pyrroline-5-carboxylate; P5CS, P5C synthase, P5CR, P5C reductase; P5CD, P5C dehydrogenase; ProDH, Proline dehydrogenase; NO, nitric oxide.

Text mining of the figure suggests these Homo sapiens genes: ASL, PRODH, OAT, ARG2
